Pathway figure: Quantitative 13C‐isotope labelling‐based analysis to elucidate the influence of environmental parameters on the production of fermentative aromas during wine fermentation
Paper: Quantitative 13C‐isotope labelling‐based analysis to elucidate the influence of environmental parameters on the production of fermentative aromas during wine fermentation. Stéphanie Rollero, et al. Microb Biotechnol. 2017 Nov;10(6):1649-1662. PMC5658611, Figure 6
Possible Homo sapiens genes, matched automatically to the figure's text: SLC6A7, PLXNA3

Caption: Flux partitioning around the leucine metabolism at 8 mg l−1 phytosterols and three different levels of assimilable nitrogen.The distribution of fluxes around these metabolic routes was investigated using isotopic filiation experiments with 13C‐labelled leucine. Portion of consumed leucine recovered in proteinogenic leucine: the labelled fraction (light colour) corresponds to the consumed leucine directly incorporated into proteins, while the unlabelled fraction (dark colour) represents the proteinogenic amino acids de novo synthetized from CCM precursors. Portion of consumed leucine converted into volatile compounds: the labelled fraction (light colour) corresponds to the fraction of volatile compounds synthetized using carbon from consumed leucine, while the unlabelled fraction (dark colour) represents the portion of volatile molecules synthetized from α‐ketoacids through the CCM. Flux partitioning involved in the use of leucine during fermentation: the fraction of consumed leucine catabolized through a certain pathway was assessed from the molar ratios between the amount of a proteinogenic amino acid or volatile compound labelled and the total amount of consumed amino acid. Isotopic enrichments (defined as the molar ratio between the quantity of labelled compound and the total quantity) are shown above each bar plot. The raw data and details of the calculations are provided in the Supplemental Material. Blue: SM70; orange: SM250; pink: SM425.
